# Crp regulon

Organism: Bifidobacterium gallicum DSM 20093
Source: RegPrecise 3
Regulator type: Transcription factor
Size: 4 genes in 3 operons
Method: comparative genomics reconstruction; positions are relative to the first gene's start codon

Regulated operons:
- pflB. Site: AAATGTGACCAAGGTCACGCTG at -116 (score 5.8). Genes: pflB (BIFGAL_01295): Pyruvate formate-lyase (EC 2.3.1.54).
- pta-ackA. Site: GATTGTGACACAGGTCACGTTC at -283 (score 5.9). Genes: pta (BIFGAL_01466): Phosphate acetyltransferase (EC 2.3.1.8); ackA (BIFGAL_01465): Acetate kinase (EC 2.7.2.1).
- adh. Site: ATTAGTGAATCAGGTCACATTG at -94 (score 5.3). Genes: adh (BIFGAL_00796): Alcohol dehydrogenase (EC 1.1.1.1); Acetaldehyde dehydrogenase (EC 1.2.1.10).

Biological process: Tricarboxylic acid cycle; Energy metabolism
Regulator family: CRP
Regulator locus tag: BIFGAL_00440
Regulog: Crp - Bifidobacteriaceae
